MCEE (Homo sapiens): relations recorded in Comparative Toxicogenomics Database
Pathway Commons computed the links between genes from records about chemicals. Many just mean that two genes share a chemical or a treatment in the cited papers.

MCEE has its expression controlled by INS [PMID 28628672].
MCEE is affected by 2,2',4,4'-Tetrabromodiphenyl ether [PMID 19095052]; 3-isobutyl-1-methyl-7H-xanthine [PMID 28628672]; Aflatoxin B2 alpha [PMID 30157460]; Resveratrol [PMID 23557933]; aflatoxin B1 [PMID 22100608, 27153756]; atrazine [PMID 22378314]; benzo[a]pyrene [PMID 27901495, 32234424]; bisphenol A [PMID 22576693, 28505145, 28628672, 33221593]; copper(II) sulfate [PMID 19549813]; cyclosporin A [PMID 25562108, 27989131]; dexamethasone [PMID 28628672]; dicrotophos [PMID 28302478]; indometacin [PMID 28628672]; linalool [PMID 24752549]; paracetamol [PMID 25704631, 29067470]; perfluorononanoic acid [PMID 32588087]; sulforaphane [PMID 31838189]; sunitinib [PMID 31533062]; thapsigargin [PMID 22378314]; tris(2-butoxyethyl) phosphate [PMID 29024780]; tunicamycin [PMID 22378314]; urethane [PMID 28818685].